Organism: Ligilactobacillus salivarius (strain UCC118) (Lactobacillus salivarius)

Member: Phosphatidylglycerol--prolipoprotein diacylglyceryl transferase, gene lgt (LSL_1177), UniProt Q1WSX7, EC 2.5.1.145
  L-cysteinyl-[prolipoprotein] + a 1,2-diacyl-sn-glycero-3-phospho-(1'-sn-glycerol) = an S-1,2-diacyl-sn-glyceryl-L-cysteinyl-[prolipoprotein] + sn-glycerol 1-phosphate + H(+) [RHEA:56712]
  Location: Cell membrane; Multi-pass membrane protein
  Evidence for the pathway: by sequence model

Pathway: lipoprotein biosynthesis (diacylglyceryl transfer) (protein modification) in Ligilactobacillus salivarius (strain UCC118) (Lactobacillus salivarius).
